Target: CLEC7A
Organism: Homo sapiens
Identifier: Q9BXN2
Protein name: C-type lectin domain family 7 member A

Regulation collected from pathway and interaction resources:
1. STAT6 (Signal transducer and activator of transcription 6) activates CLEC7A [SPIKE; PMID 17312100]
2. Signalling regulators without a cited paper, each inhibits CLEC7A: CBLB [KEGG]
3. Signalling regulators without a cited paper, each activates CLEC7A: NCOA1 [KEGG]; SRC [KEGG, Li2012, Reactome]
4. Binding partners, no direction known: BNIP3L [HuRI, InnateDB, IntAct; PMID 25416956, 21516116]; SMIM3 [HuRI, IntAct; PMID 32296183]; TMEM79 [HuRI, IntAct; PMID 25416956, 31515488]

Intercellular roles and location: adhesion, cell surface, intracellular, plasma membrane, receptor, transmembrane, transmembrane predicted